FDFT1 (Homo sapiens): relations recorded in Recon X
The pairs below are inferred automatically from reactions and complexes. Any citations are for those, not for the pair itself.

FDFT1 catalyses a step that follows the step catalysed by ABAT [PMID 656447, 3190233, 7616245, 7721088, 7814412, 10407778]; FASN [PMID 656447, 3190233, 4424886, 4441366, 5099217, 7616245 and 6 more]; NME1 [PMID 1318747, 1527001, 7864626, 8509416, 11108725, 17180682]; NME1-NME2 [PMID 1318747, 1527001, 7864626, 8509416, 11108725, 17180682]; NME2 [PMID 1318747, 1527001, 7864626, 8509416, 11108725, 17180682]; NME3 [PMID 1318747, 1527001, 7864626, 8509416, 11108725, 17180682]; NME4 [PMID 1318747, 1527001, 7864626, 8509416, 11108725, 17180682]; NME5 [PMID 1318747, 1527001, 7864626, 8509416, 11108725, 17180682]; NME6 [PMID 1318747, 1527001, 7864626, 8509416, 11108725, 17180682]; NME7 [PMID 1318747, 1527001, 7864626, 8509416, 11108725, 17180682]; OXCT1 [PMID 656447, 3190233, 7616245, 7814412, 10964512, 11756565]; OXCT2 [PMID 656447, 3190233, 7616245, 7814412, 10964512, 11756565]; PKLR [PMID 1318747, 1527001, 7864626, 8509416, 11108725, 17180682]; PKM [PMID 1318747, 1527001, 7864626, 8509416, 11108725, 17180682]; SDHA [PMID 656447, 3190233, 6945861, 7616245, 7814412]; SDHB [PMID 656447, 3190233, 6945861, 7616245, 7814412]; SDHC [PMID 656447, 3190233, 6945861, 7616245, 7814412]; SDHD [PMID 656447, 3190233, 6945861, 7616245, 7814412]; SLC25A10 [PMID 656447, 3190233, 7616245, 7814412, 14598172]; SUCLA2 [PMID 656447, 3190233, 7616245, 7814412, 9765291]; SUCLG1 [PMID 656447, 3190233, 7616245, 7814412, 9765291]; SUCLG2 [PMID 656447, 3190233, 7616245, 7814412, 9765291]; UROD [PMID 656447, 3190233, 4424886, 4441366, 5099217, 7616245 and 4 more].
FDFT1 catalyses a step that precedes the step catalysed by ABAT [PMID 656447, 3190233, 7616245, 7721088, 7814412, 10407778]; ABCD1 [PMID 656447, 3190233, 7616245, 7814412, 14598172]; FASN [PMID 656447, 3190233, 4424886, 4441366, 5099217, 7616245 and 6 more]; OXCT1 [PMID 656447, 3190233, 7616245, 7814412, 10964512, 11756565]; OXCT2 [PMID 656447, 3190233, 7616245, 7814412, 10964512, 11756565]; SDHA [PMID 656447, 3190233, 6945861, 7616245, 7814412]; SDHB [PMID 656447, 3190233, 6945861, 7616245, 7814412]; SDHC [PMID 656447, 3190233, 6945861, 7616245, 7814412]; SDHD [PMID 656447, 3190233, 6945861, 7616245, 7814412]; SLC25A10 [PMID 656447, 3190233, 7616245, 7814412, 14598172]; SUCLA2 [PMID 656447, 3190233, 7616245, 7814412, 9765291]; SUCLG1 [PMID 656447, 3190233, 7616245, 7814412, 9765291]; SUCLG2 [PMID 656447, 3190233, 7616245, 7814412, 9765291]; UCK1 [PMID 1318747, 1527001, 7864626, 8509416, 10449533]; UCK2 [PMID 1318747, 1527001, 7864626, 8509416, 10449533]; UROD [PMID 656447, 3190233, 4424886, 4441366, 5099217, 7616245 and 4 more].
FDFT1 controls consumption of 2-trans,6-trans-farnesyl diphosphate(3-) [PMID 1318747, 7864626, 10896663]; 4-oxobutanoate [PMID 656447, 3190233, 7616245, 7814412]; succinate(2-) [PMID 656447, 3190233, 7616245, 7814412].
FDFT1 controls production of 4-oxobutanoate [PMID 656447, 3190233, 7616245, 7814412]; squalene [PMID 1318747, 7864626, 10896663]; succinate(2-) [PMID 656447, 3190233, 7616245, 7814412].